Irani2015 - Genome-scale metabolic model of P.pastoris N-glycosylation (BioModels BIOMD0000001096): N-Glycan metabolism
Organism: Komagataella pastoris
32 reactions and 39 genes.

1. Glycosyltransferases (r433)
   GDP-D-mannose_C16H25N5O16P2 + G00004 => G00005 + GDP_C10H15N5O11P2  (ER)
   Genes: (PAS_chr3_0929) or (PAS_chr3_0882) or (PAS_chr3_0620) or (PAS_chr3_0999) or (PAS_chr3_0386) or (PAS_chr2-2_0036) or (PAS_chr2-2_0125) or (PAS_chr2-2_0039) or (PAS_chr4_0471) or (PAS_chr4_0451) or (PAS_chr2-1_0549) or (PAS_chr4_0450) or (PAS_chr1-4_0696) or (PAS_chr1-4_0475) or (PAS_chr1-4_0417)

2. GDP-mannose:glycolipid 1,2-alpha-D-mannosyltransferase (r449)
   G00005 + GDP-D-mannose_C16H25N5O16P2 => G10526 + GDP_C10H15N5O11P2  (ER)

3. GDP-mannose:glycolipid 1,2-alpha-D-mannosyltransferase (r451)
   GDP-D-mannose_C16H25N5O16P2 + G10526 => GDP_C10H15N5O11P2 + G00006  (ER)

4. STT (r442)
   Protein asparagine_C5H7N3O3R2 + (Glc)3(GlcNAc)2(Man)9(PP-Dol)1 => Dolichyl diphosphate_C20H38O7P2(C5H8)n + (Glc)3(GlcNAc)2(Man)9(Asn)1  (ER)
   Genes: PAS_chr1-4_0685

5. Dolichyl-diphosphate phosphohydrolase (r833)
   H2O_H2O + Dolichyl diphosphate_C20H38O7P2(C5H8)n => Orthophosphate_H3O4P + Dolichyl phosphate_C20H37O4P(C5H8)n  (ER)
   Genes: PAS_chr4_0264

6. UDPglucose:dolichyl-phosphate beta-D-glucosyltransferase (r441)
   Dolichyl phosphate_C20H37O4P(C5H8)n + UDP-glucose_C15H24N2O17P2 <=> UDP_C9H14N2O12P2 + Dolichyl beta-D-glucosyl phosphate_C26H47O9P(C5H8)n  (ER)
   Genes: PAS_chr3_0552

7. ALG5 (r555)
   Dolichyl phosphate_C20H37O4P(C5H8)n + UDP-glucose_C15H24N2O17P2 => UDP_C9H14N2O12P2 + Dolichyl beta-D-glucosyl phosphate_C26H47O9P(C5H8)n  (ER)
   Genes: PAS_chr2-1_0498

8. dolichyl-phosphate phosphohydrolase (r729)
   H2O_H2O + Dolichyl phosphate_C20H37O4P(C5H8)n => Orthophosphate_H3O4P + Dolichol_C20H36O(C5H8)n  (ER)

9. CTP:dolichol O-phosphotransferase (r556)
   Dolichol_C20H36O(C5H8)n + CTP_C9H16N3O14P3 => Dolichyl phosphate_C20H37O4P(C5H8)n + CDP_C9H15N3O11P2  (ER)
   Genes: PAS_chr2-1_0498

10. GCS1 (r753)
   H2O_H2O + (Glc)3(GlcNAc)2(Man)9(Asn)1 => D-Glucose_C6H12O6 + (Glc)2(GlcNAc)2(Man)9(Asn)1  (ER)
   Genes: PAS_chr1-1_0215

11. GANAB (r769)
   H2O_H2O + (Glc)2(GlcNAc)2(Man)9(Asn)1 => D-Glucose_C6H12O6 + (Glc)1(GlcNAc)2(Man)9(Asn)1  (ER)
   Genes: PAS_chr2-1_0778

12. GANAB (r770)
   H2O_H2O + (Glc)1(GlcNAc)2(Man)9(Asn)1 => D-Glucose_C6H12O6 + (GlcNAc)2(Man)9(Asn)1  (ER)
   Genes: PAS_chr2-1_0778

13. mannosyl-oligosaccharide 1,2-alpha-mannosidase (r755)
   4 H2O_H2O + (GlcNAc)2(Man)9(Asn)1 => 4 D-Mannose_C6H12O6 + (GlcNAc)2(Man)5(Asn)1  (ER)
   Genes: (PAS_chr2-1_0753) or (PAS_chr3_0891)

14. mannosyl-oligosaccharide 1,2-alpha-mannosidase (r756)
   2 H2O_H2O + (GlcNAc)2(Man)5(Asn)1 => 2 D-Mannose_C6H12O6 + (GlcNAc)2(Man)3(Asn)1  (ER)
   Genes: (PAS_chr2-1_0753) or (PAS_chr3_0891)

15. alpha-mannosidase (r760)
   H2O_H2O + (GlcNAc)2(Man)3(Asn)1 => D-Mannose_C6H12O6 + (GlcNAc)2(Man)2(Asn)1  (ER)
   Genes: PAS_chr4_0790

16. alpha-mannosidase (r761)
   H2O_H2O + (GlcNAc)2(Man)2(Asn)1 => D-Mannose_C6H12O6 + (GlcNAc)2(Man)1(Asn)1  (ER)
   Genes: PAS_chr4_0790

17. dolichyl-diphosphooligosaccharide---protein glycotransferase (r443)
   Protein asparagine_C5H7N3O3R2 + G00008 => Dolichyl diphosphate_C20H38O7P2(C5H8)n + G00009  (ER)
   Genes: (PAS_chr1-4_0685) or (PAS_chr2-1_0423)

18. DPM1 (r465)
   GDP-mannose_C16H25N5O16P2 + Dolichyl phosphate_C20H37O4P(C5H8)n => GDP_C10H15N5O11P2 + Dolichyl phosphate D-mannose_C26H47O9P(C5H8)n  (cytosol)
   Genes: PAS_chr1-1_0459

19. ALG7 (r661)
   UDP-N-acetyl-D-glucosamine_C17H27N3O17P2 + Dolichyl phosphate_C20H37O4P(C5H8)n => UMP_C9H13N2O9P + N-Acetyl-D-glucosaminyldiphosphodolichol_C28H51NO12P2(C5H8)n  (cytosol)
   Genes: PAS_chr2-1_0727

20. ALG13-ALG14 (r454)
   UDP-N-acetyl-D-glucosamine_C17H27N3O17P2 + N-Acetyl-D-glucosaminyldiphosphodolichol_C28H51NO12P2(C5H8)n => H+_H + UDP_C9H14N2O12P2 + N,N'-Chitobiosyldiphosphodolichol  (cytosol)
   Genes: (PAS_chr3_0944) or (PAS_chr1-4_0448)

21. ALG1 (r455)
   GDP-mannose_C16H25N5O16P2 + N,N'-Chitobiosyldiphosphodolichol => H+_H + GDP_C10H15N5O11P2 + (GlcNAc)2(Man)1(PP-Dol)1  (cytosol)
   Genes: PAS_chr2-1_0759

22. ALG2 (r452)
   GDP-mannose_C16H25N5O16P2 + (GlcNAc)2(Man)1(PP-Dol)1 => H+_H + GDP_C10H15N5O11P2 + (GlcNAc)2(Man)2(PP-Dol)1  (cytosol)
   Genes: PAS_c121_0002

23. ALG2 (r453)
   GDP-mannose_C16H25N5O16P2 + (GlcNAc)2(Man)2(PP-Dol)1 => H+_H + GDP_C10H15N5O11P2 + (GlcNAc)2(Man)3(PP-Dol)1  (cytosol)
   Genes: PAS_c121_0002

24. ALG11 (r448)
   GDP-mannose_C16H25N5O16P2 + (GlcNAc)2(Man)3(PP-Dol)1 => H+_H + GDP_C10H15N5O11P2 + (GlcNAc)2(Man)4(PP-Dol)1  (cytosol)
   Genes: PAS_chr1-4_0417

25. ALG11 (r450)
   GDP-mannose_C16H25N5O16P2 + (GlcNAc)2(Man)4(PP-Dol)1 => H+_H + GDP_C10H15N5O11P2 + (GlcNAc)2(Man)5(PP-Dol)1  (cytosol)
   Genes: PAS_chr1-4_0417

26. 3-Mercaptopyruvate:cyanide sulfurtransferase (r668)
   Sulfite_H2SO3 + Mercaptopyruvate_C3H4O3S => Pyruvate_C3H4O3 + Thiosulfate_HS2O3  (cytosol)
   Genes: PAS_chr2-1_0698

27. OST (r752)
   H2O_H2O + (Glc)3(GlcNAc)2(Man)9(PP-Dol)1 => D-Glucose_C6H12O6 + (Glc)2(GlcNAc)2(Man)9(Asn)1  (ER)
   Genes: PAS_chr1-3_0248 and PAS_chr2-1_0423 and PAS_chr2-2_0346 and PAS_chr3_0741 and PAS_chr3_1142 and PAS_chr4_0610

28. glucan 1,3-alpha-glucosidase (r771)
   H2O_H2O + G00010 => G00011 + D-Glucose_C6H12O6  (ER)
   Genes: PAS_chr2-1_0778

29. alpha 1,2-mannosyloligosaccharide alpha-D-mannohydrolase (r754)
   H2O_H2O + G00011 => D-Mannose_C6H12O6 + G10694  (ER)
   Genes: (PAS_chr2-1_0753) or (PAS_chr3_0891)

30. initiation-specific alpha-1,6-mannosyltransferase (r461)
   GDP-D-mannose_C16H25N5O16P2 + G10694 => GDP_C10H15N5O11P2 + G01813  (golgi)
   Genes: PAS_chr1-3_0251

31. phosphatidylinositol glycan (r324)
   Palmitoyl-CoA_C37H66N7O17P3S + G00144 <=> CoA_C21H36N7O16P3S + G00145  (cytosol)
   Genes: PAS_chr3_0454

32. alpha-mannosidase (r762)
   H2O_H2O + G00309 <=> G00319 + D-Mannose_C6H12O6  (vacuole)
   Genes: PAS_chr4_0790